Reaction: 2400 CMP + Lipoteichoic acid n24 linked unsubstituted = Diglucosyl 1 2 diacylglycerol + 2400 CDP-glycerol
Not balanced or not checked.
Compounds:
- CMP (MNXM1103302; chebi:60377), C9H12N3O8P, charge -2, SMILES NC1=NC(=O)N([C@@H]2O[C@H](COP(=O)([O-])[O-])[C@@H](O)[C@H]2O)C=C1
- Lipoteichoic acid n24 linked unsubstituted (MNXM164890; biggM:lipo4_24_BS)
- Diglucosyl 1 2 diacylglycerol (MNXM162834; biggM:d12dg_BS)
- CDP-glycerol (MNXM740148; chebi:58311), C12H19N3O13P2, charge -2, SMILES NC1=NC(=O)N([C@@H]2O[C@H](COP(=O)([O-])OP(=O)([O-])OC[C@H](O)CO)[C@@H](O)[C@H]2O)C=C1

The same reaction in each source database:
- BiGG: 2400 CMP C9H12N3O8P + 2400 H+ + Lipoteichoic acid  n24   linked  unsubstituted C11836H23072O13500P2400 = 2400 CDPglycerol C12H19N3O13P2 + Diglucosyl 1 2 diacylglycerol C4636H8672O1500

Names: Lipoteichoic acid synthesis n24 linked unsubstituted

Source identifiers: BiGG LIPO4S24_BS
MetaNetX MNXR101088
